Curated chemical-gene interactions, Comparative Toxicogenomics Database
Organism: Homo sapiens

The compound results in increased nitrosation of protein:
- MT3 (PMID 12081484)

Compound: S-Nitrosothiols (MeSH D026403)
